Olfr1459 (MGI:MGI:3031293)
Organism: Mus musculus
Type: Gene Ontology causal activity model

Annotated activities:
- Or5b106 acts causally upstream of or within G protein-coupled receptor signaling pathway [sequence alignment: PMID 14611657]
- Or5b106 acts causally upstream of or within sensory perception of smell [sequence alignment: PMID 14611657]
- Or5b106 has olfactory receptor activity [sequence alignment: PMID 14611657]
Other statements:
- Or5b106 (located in membrane) [sequence alignment: PMID 14611657]